Binding of chemicals to ionotropic glutamate receptors leads to impairment of learning and memory via loss of drebrin from dendritic spines of neurons
Adverse outcome pathway 475, AOP-Wiki. Short name: IGR binding leads to impairment of learning and memory (via loss of drebrin)
OECD status: Under Development

Abstract:
Neurotoxicity and developmental neurotoxicity (DNT) risk assessments traditionally rely on time-consuming, expensive animal testing. With thousands of chemicals lacking sufficient neurotoxicity profiles, there is an urgent regulatory need for robust in vitro alternative approaches (New Approach Methodologies: NAMs). While existing pathways (such as AOP 48) focus on cell death as a terminal endpoint, early impairment of learning and memory can occur through synaptic dysfunction independently of frank neuronal cell death.
Here, we propose AOP 475, a novel mechanistic framework demonstrating how chemical exposure leads to cognitive impairment without requiring cell death. The pathway initiates with the Molecular Initiating Event (MIE: Event 875)—“Binding of agonists to ionotropic glutamate receptors”—followed by KE1 (Event 388) (Overactivation of NMDARs) and KE2 (Event 389) (Intracellular Ca2+ overload). AOP 475 uniquely introduces three novel central Key Events: KE3 (Event 2078: Loss of drebrin), KE4 (Event 2242: Dendritic spine morphological abnormality), and KE5 (Event 1944: Synaptic dysfunction), which progress through KE6 (Event 386) (Decreased neuronal network function) to the Adverse Outcome (AO: Event 341)—“Impairment of learning and memory.” Drebrin, an actin-binding protein, stabilizes F-actin in mature post-synaptic spines; its stimulus-induced exit (“drebrin exodus”) and degradation trigger spine thinning and synaptic failure.
Empirical validation using primary rodent hippocampal neurons and human iPS cell-derived neurons demonstrates high reproducibility and clear species translation. Overstimulation by glutamate receptor agonists consistently induces rapid drebrin loss. Quantification of drebrin clusters via high-content immunocytochemistry (Synaptox DC assay) and ELISA provides simple, scalable, and highly quantitative biomarkers suitable for chemical screening. Furthermore, clinical evidence confirms that drebrin reduction correlates directly with cognitive decline in human MCI and Alzheimer's patients, validating its utility as a reliable surrogate marker.
Aligned with the 3Rs principles (Replacement, Reduction, Refinement), AOP 475 and its associated high-throughput in vitro assays offer a scientifically validated, human-relevant framework for regulatory decision-making in predictive toxicology and chemical safety assessment.

Events in order:
1. Molecular initiating event: Binding of agonist, Ionotropic glutamate receptors [molecular level]
2. Key event: Overactivation, NMDARs [cellular level]
3. Key event: Increased, Intracellular Calcium overload [cellular level]
4. Key event: Loss of drebrin [cellular level]
5. Key event: Abnormality, dendritic spine morphology [cellular level]
6. Key event: Synaptic dysfunction [organ level]
7. Key event: Decrease of neuronal network function [organ level]
8. Adverse outcome: Impairment, Learning and memory [individual level]

Causal links:
- Binding of agonist, Ionotropic glutamate receptors leads to Overactivation, NMDARs (adjacent, evidence high, quantitative understanding moderate)
- Overactivation, NMDARs leads to Increased, Intracellular Calcium overload (adjacent, evidence high, quantitative understanding high)
- Increased, Intracellular Calcium overload leads to Loss of drebrin (adjacent, evidence high, quantitative understanding moderate)
- Loss of drebrin leads to Abnormality, dendritic spine morphology (adjacent, evidence high, quantitative understanding high)
- Abnormality, dendritic spine morphology leads to Synaptic dysfunction (adjacent, evidence high, quantitative understanding high)
- Synaptic dysfunction leads to Decrease of neuronal network function (adjacent, evidence high, quantitative understanding moderate)
- Decrease of neuronal network function leads to Impairment, Learning and memory (adjacent, evidence high, quantitative understanding moderate)
- Binding of agonist, Ionotropic glutamate receptors leads to Loss of drebrin (non-adjacent, evidence high, quantitative understanding high)
- Loss of drebrin leads to Impairment, Learning and memory (non-adjacent, evidence high, quantitative understanding high)

Prototypical stressors: Sodium L-glutamate (CAS 142-47-2); amyloid beta; lotenone; N-Methyl-D-aspartic acid (CAS 6384-92-5)

Taxa (evidence): human (moderate), mouse (high), rat (high), Caenorhabditis elegans (moderate)
Life stages: Fetal (high), Perinatal (high), During brain development (high), Adult (high), Old Age (high), Juvenile (high)
Sex: Male (high), Female (high)

Background:
Drebrin, identified by our group in 1985, has been a central focus of our research for many years. This actin-binding protein is known to exist in two isoforms: drebrin E and drebrin A. Drebrin E is expressed in both neuronal and certain non-neuronal cells, and it plays a crucial role during fetal and early postnatal stages of brain development. In neurons, drebrin E is involved in processes essential for cell motility, neurite outgrowth, and the extension of axons and dendrites, which together contribute to the establishment of neural networks. In contrast, drebrin A is a neuron-specific isoform whose expression is initiated during the synaptic formation stage. Drebrin A is indispensable for the formation and maintenance of dendritic spines, which serve as the primary sites for excitatory synaptic transmission, largely mediated by glutamate receptors. During brain development, drebrin E, which predominates in the early stages, is gradually replaced by drebrin A during synaptogenesis, reflecting their distinct roles in neuronal development, excitatory synapse formation and synaptic plasticity.
Based on the dynamic expression patterns and functional properties of drebrin, we have proposed an Adverse Outcome Pathway (AOP) framework for assessing developmental neurotoxicity and neurotoxicity. Monitoring drebrin gene expression levels, subcellular localization in neurons, and protein levels provides valuable insights into brain development and higher-order brain functions across various species.
In 2017, we summarized our research findings in a monograph titled Drebrin: From Structure and Function to Physiological and Pathological Roles, published as part of Springer’s Advances in Experimental Medicine and Biology series.
Between 2020 and 2023, we initiated the development of an AOP for neurotoxicity and developmental neurotoxicity caused by glutamate receptor-binding agonists, supported by a three-year research grant from the Japan Chemical Industry Association (JCIA) Long-range Research Initiative (LRI). This project, entitled "Proposal of a new AOP for the neurotoxicity and developmental neurotoxicity assessment of glutamate receptor binding agonists that cause learning and memory impairment," identified a novel adverse outcome (AO): learning and memory impairment. This AO is characterized by key events, including the loss of drebrin from dendritic spines, leading to thin and elongated spine morphology and subsequent synaptic dysfunction. Drebrin, as a key regulator of dendritic spine morphology, plays an essential role in the structural plasticity associated with learning and memory. Furthermore, the subcellular localization of drebrin is dynamically influenced by glutamate receptor activity.
To advance these studies, we optimized Banker’s method for low-density neuronal cultures and developed an immunocytochemical evaluation system for drebrin clusters in hippocampal neurons using a 96-well plate format and frozen embryonic hippocampal neurons from rats. In addition, we designed a high-content imaging algorithm for the quantitative analysis of neuronal parameters, including neuron count, dendrite length, and drebrin clustering, using confocal image cytometry. Notably, our brightness distribution analysis of drebrin clusters demonstrated exceptional sensitivity, allowing for precise quantification of structural changes in neurons. These methodological advancements have enabled us to establish standardized protocols (SOPs) for both neuronal culture techniques and analytical procedures.
We plan to extend this research by developing an experimental system utilizing neurons derived from human-induced pluripotent stem cells (iPSCs), thereby enhancing the relevance and applicability of our findings to human brain development and function.

Development strategy:
Drebrin is an essential protein for the formation of dendritic spines, which are structural compartment modules of the protein network of learning and memory. Evidence from in vivo experiments and clinical observations indicates a strong association between the loss of drebrin and memory impairment, as the molecular mechanisms of learning do not function in spines lacking drebrin. By staining cultured neurons with drebrin using immunocytochemistry, the number of drebrin clusters with a certain threshold intensity can be quantified, and thus the loss of drebrin from dendritic spines can be detected. When NMDA-type glutamate receptors are activated, drebrin translocates from dendritic spines to dendritic trunks. This process is accompanied by a change in spine morphology from a mushroom shape to a thin and pointed shape. We proposed the disappearance of drebrin (KE2028) as a new KE following a molecular initiation event (MIE; Event ID 875) in which a compound binds to the glutamate NMDA-type receptor, followed by NMDA receptor overactivation (KE388) and intracellular calcium overload (KE389). Loss of drebrin leads to abnormal dendritic spine morphology (KE2242) and associated synaptic dysfunction (KE1944).

Evidence for chemical initiation (Binding of agonist, Ionotropic glutamate receptors):
Evidence for Chemical Initiation of this Molecular Initiating Event
L-Glutamate and glycine (or D-serine) are endogenous agonists that bind to the LBD of specific NMDA receptor subunits. Here listed some known agonists for NMDA receptor, some of them are specific to the NR1 subunit and some others to the NR2 subunit (reviewed in Traynelis et al., 2010):
Specific to NR1
Glycine,
l-Serine,
d-Serine,
l-Alanine,
d-Alanine,
d-Cycloserine,
HA 966, (+)-(1-hydroxy-3-aminopyrrolidine-2-one,)
β-Cl-d-Alanine,
β-F-dl-Alanine,
tri-F-dl-Alanine,
ACPC, 1-aminocyclopropane-1-carboxylic acid,
ACBC, 1-aminocyclobutane-1-carboxylic acid,
GLYX-13.
Specific to NR2
l-Glutamate,
d-Glutamate,
l-Aspartate,
d-Aspartate,
N-Methyl-l-aspartate,
N-Methyl-d-aspartate,
SYM208,1
l-Homocysteinsulfinate,
d-Homocysteinsulfinate,
l-Homocysteate,
d-Homocysteate,
l-Cysteinesulfinate,
l-Cysteate,
d-Cysteate,
Homoquinolinate,
Ibotenate,
(R,S)-(Tetrazol-5-yl)glycine,
L-CCG-IV, (2S,3R,4S)-2-(carboxycyclopropyl)glycine,
trans-ACBD, trans-1-aminocyclobutane-1,3-dicarboxylate,
cis-ADA, cis-azetidine-2,4-dicarboxylic acid,
trans-ADC, azetidine-2,4-dicarboxylic acid,
cis-ACPD, (1R,3R)-aminocyclopentane-cis-dicarboxylate,
cis-2,3-Piperidinedicarboxylic acid,
(R)-NHP4G, 2-(N-hydroxylpyrazol-4-yl)glycine,
(R,S)-Ethyl-NHP5G, 2-(N-hydroxypyrazol-5-yl)glycine,
(R)-Propyl-NHP5G, 2-(N-hydroxypyrazol-5-yl)glycine.
Domoic acid (DomA) is structurally similar to kainic acid (KA) and both of them are analogues of the excitatory neurotransmitter L-glutamate. DomA induces excitotoxicity by an integrative action on ionotropic glutamate receptors at pre- and post-synaptic sides. DomA directly activates KA/AMPARs receptors followed by indirect activation of the NMDARs. Indeed, indirect activation of NMDARs by DomA is linked to the fact that KA and AMPA receptors activated by DomA induce increased levels of intracellular Ca2+ and Na+ which, in turn, causes endogenous glutamate release that subsequently potentiates activation of NMDARs (Berman and Murray, 1997; Berman et al., 2002; Watanabe et al., 2011). DomA has been demonstrated through both in vitro and in vivo approaches to indirectly activate the NMDARs (reviewed in Pulido et al., 2008).
Glufosinate (GLF)((RS)-2-amino-4-(hydroxy(methyl)phosphonoyl)butanoic acid, phosphinothricin) is a phosphorus containing amino acid herbicide that is naturally occurring as a component of the bacteria-derived bactericidal and fungicidal tripeptides bialaphos and phosalacine (Lanz et al., 2014). There are studies suggesting that convulsive and amnesic effects of GLF are mediated through direct binding and activation of NMDAR (Lantz et al., 2014; Matsumura et al., 2001). GLF agonist action at the NMDAR is expected to occur through direct interaction with the glutamate binding site and requires binding of the glycine co-agonist as well as release of the magnesium block from the channel pore.

Regulatory relevance (Impairment, Learning and memory):
A prime example of impairments in learning and memory as the adverse outcome for regulatory action is developmental lead exposure and IQ function in children (Bellinger, 2012). Most methods are well established in the published literature and many have been engaged to evaluate the effects of developmental thyroid disruption. The US EPA and OECD Developmental Neurotoxicity (DNT) Guidelines (OCSPP 870.6300 or OECD TG 426) as well as OECD TG 443 (OECD, 2018) both require testing of learning and memory (USEPA, 1998; OECD, 2007) advising to use the following tests passive avoidance, delayed-matching-to-position for the adult rat and for the infant rat, olfactory conditioning, Morris water maze, Biel or Cincinnati maze, radial arm maze, T-maze, and acquisition and retention of schedule-controlled behavior. These DNT Guidelines have been deemed valid to identify developmental neurotoxicity and adverse neurodevelopmental outcomes (Makris et al., 2009).
Also, in the frame of the OECD GD 43 (2008) on reproductive toxicity, learning and memory testing may have potential to be applied in the context of developmental neurotoxicity studies. However, many of the learning and memory tasks used in guideline studies may not readily detect subtle impairments in cognitive function associated with modest degrees of developmental thyroid disruption (Gilbert et al., 2012).

Overall assessment:
The overall assessment of AOP475 emphasizes its relevance in evaluating neurodevelopmental toxicity caused by chemical exposures. The pathway links disruption of dendritic spine morphology to impaired synaptic plasticity and cognitive functions, such as learning and memory. Its robust mechanistic framework integrates molecular, cellular, and behavioral endpoints. AOP475 serves as a critical tool for regulatory risk assessment, particularly in identifying early indicators of synaptic dysfunction.

Domain of applicability:
Taxa:
Drebrin has been primarily studied in mammals, with its expression confirmed in vertebrates such as humans, mice, rats and C-elegans.
Sex:
No sex differences in the expression or function of drebrin have been reported. Therefore, its applicability is not influenced by sex.
Life Stage:
Drebrin has two main isoforms: drebrin E, which is predominantly expressed during the fetal and juvenile stages, and drebrin A, which is specific to the mature stage. This suggests that drebrin’s role varies depending on the life stage.

Essentiality of the key events:
AOP475 describes a series of biological changes leading from the molecular initiating event (MIE), where glutamate receptor agonists bind to their receptors, to the adverse outcome (AO) of learning and memory impairment. Each Key Event (KE) plays an essential role in the progression of this pathway, and the causal relationships between these events are supported by experimental evidence and published literature. The following summarizes the Essentiality of Key Events in AOP475:
Molecular Initiating Event (MIE): Binding of agonist, Ionotropic glutamate receptors : Event ID MIE 875
This is the primary trigger for all subsequent Key Events, initiating changes in calcium homeostasis and cellular signaling. The involvement of NMDAR in neurotoxicity has been extensively documented in the literature.
KE1: Overactivation, NMDAR (KE 388)
NMDAR overactivation is a well-characterized phenomenon in excitotoxicity and has been supported by both experimental studies and reviews discussing its role in calcium dysregulation and neurodegeneration.
KE2: Increase, Intracellular Calcium overload (KE389)
Overactivation of NMDAR causes a persistent increase in intracellular calcium levels, disrupting calcium homeostasis. This dysregulation impacts cytoskeletal dynamics, including actin remodeling, and is critical for the subsequent loss of Drebrin from dendritic spines. Evidence for calcium's role in synaptic and structural stability has been widely reported in the literature.
KE3: Loss of Drebrin from Dendritic Spines ( KE 2078 : a new key event )
Drebrin is essential for maintaining spine morphology and synaptic plasticity. Its loss from dendritic spines has been consistently observed in experimental models, and its significance is well-supported by publications emphasizing its role in spine stability and cognitive function.
KE4:Abnormalities Dendritic Spine Morphological (KE2242: a new key event)　
Dendritic spines become thin and elongated, losing their structural stability. Morphological changes in spines impair excitatory synaptic transmission and plasticity. These abnormalities are well-documented in both experimental findings and studies on neurodegenerative diseases.
KE5: Synaptic Dysfunction (KE1944: a new key event )
Becasue denddritc spine is a structure that receive glutamate signals via glutamate receptoes. Synaptic transmission efficiency declines, reducing the ability of neurons to communicate effectively. Synaptic dysfunction, including reduced synaptic strength and plasticity, has been confirmed through electrophysiological studies and corroborated by literature focusing on the role of spines in neural networks.
KE6: Decrease of Neuronal Network Function
Network-level impairments are supported by experimental models and computational studies, as well as publications addressing the effects of synaptic disruptions on overall brain function.
Adverse Outcome (AO): Learning and Memory Impairment (AO 341)
The adverse outcome is the culmination of upstream events, supported by behavioral studies and widely recognized in reviews discussing neurotoxicity and cognitive decline.

Weight of evidence:
Biological plausibility: In AOP 475, chemical stimulation of glutamate receptors, particularly NMDA receptors, results in excessive intracellular calcium influx. This calcium overload leads to a loss of drebrin from dendritic spines through several possible mechanisms, such as translocation via acto-myosin interaction from dendritic spines to dendritic shafts, degradation by calpain, the ubiquitin-proteasome system (UPS) and caspases, calcineurin-dependent dephosphorylation leading to drebrin destabilization, and supression of drebrin synathesis through inhibition of mRNA translation. Under normal physiological conditions, drebrin binds to actin within dendritic spines, stabilizing spine morphology. Temporary drebrin reduction occurs even during physiological NMDA receptor activation and calcium influx; however, drebrin returns to dendritic spines during long-term potentiation (LTP), stabilizing newly inserted receptors and slightly enlarging spine morphology. In contrast, prolonged drebrin loss during long-term depression (LTD) changed spine morphokogy and enhances endocytosis, reducing PSD95 and glutamate receptors. Pathological conditions exacerbate drebrin loss, which is implicated in memory impairment associated with Alzheimer's disease (AD).
Empirical Support: Drebrin reduction begins during mild cognitive impairment (MCI), an early stage of AD. Experimentally induced drebrin reduction via genetic manipulation or radiation exposure results in learning and memory deficits, which can be reversed upon restoration of drebrin levels. Furthermore, animal models of Alzheimer's disease also exhibit decreased drebrin levels.
Quantitative understanding:
Existing experimental studies have quantitatively demonstrated that prolonged or excessive activation of NMDA receptors leads to measurable increases in intracellular calcium levels, which correlate with significant reductions in drebrin levels in dendritic spines.　There is a quantitative relationship between the dose of glutamate applied to neuron cultures and the reduction of the number of drebrin clusters. Duration of the glutamate treatment showed shifts of the dose-response curve to the left.　Quantitative data from immunocytochemical assays using cultured neurons have also shown dose-dependent decreases in drebrin cluster density following exposure to NMDA receptor agonists or neurotoxicants. Additionally, quantitative correlations between the extent of drebrin loss and the severity of cognitive impairment have been reported in animal models and clinical studies, underscoring the potential to derive quantitative thresholds or benchmarks useful in chemical risk assessment.

Known modulating factors:
Modulating Factor (MF) | Influence or Outcome | KER(s) involved
| |

Quantitative considerations:
Drebrin loss has dose-response relationships to concentration of glutamate, depending on the period of the trearment.
Cognitive impairment has dode-respose to drebrin level in the brain.

Potential applications:
AOP475 provides a framework useful in risk assessments of regulatory toxicology.
KE 2078, drebrin loss, can be quantitatively measured using immunocytochemistry. Thus, targeted assays could be developed to evaluate chemicals' potential to disrupt synaptic function and cognitive performance. Quantitative measurement of the number of drebrin clusters, assessed by immunohistochemistry using neuronal cultures derived from frozen embryonic neurons, could be integrated into an IATA framework to provide a comprehensive neurotoxicity assessment, reducing reliance on animal testing.

References:
- Shirao T., Sekino Y. (Eds.) (2017) Drebrin. (Advances in Experimental Medicine and Biology, vol 1006) Tokyo, Springer
- Adverse Outcome Pathway on binding of agonists to ionotropic glutamate receptors in adult brain leading to excitotoxicity that mediates neuronal cell death, contributing to learning and memory impairment, Sachana M, et al. OECD Series on Adverse Outcome Pathways (2016) No. 6, OECD Publishing, Paris, doi: 10.1787/5jlr8vqgm630-en.
- Synapse pathology in Alzheimer’s disease, Griffiths J, Grant GN. Seminars in Cell and Developmental Biology (2022) doi: 10.1016/j.semcdb.2022.05.028. (review)
- Dopamine Restores Limbic Memory Loss, Dendritic Spine Structure, and NMDAR-Dependent LTD in the Nucleus Accumbens of Alcohol-Withdrawn Rats Cannizzaro C, et al. J Neurosci. (2019) Jan 30;39(5):929-943. doi: 10.1523/JNEUROSCI.1377-18.2018.
- Actin in dendritic spines: connecting dynamics to function, Hotulainen P, Hoogenraad C. J Cell Biol (2010) 17;189(4):619-29. doi: 10.1083/jcb. 201003008. (review)
- Role of actin cytoskeleton in dendritic spine morphogenesis. Sekino Y, et al. Neurochem Int. (2007) 51(2-4):92-104. doi: 10.1016/j.neuint.2007.04.029. (review)
- Drebrin, a dendritic spine protein, is manifold decreased in brains of patients with Alzheimer’s disease and Down syndrome Shim KS, Lubec G. Neurosci Lett. 2002 May 24;324(3):209-12. doi: 10.1016/s0304-3940(02)00210-0.
- Differential expression of synaptic proteins in the frontal and temporal cortex of elderly subjects with mild cognitive impairment, Counts SE, et al. J Neuropathol Exp Neurol. 2006 Jun;65(6):592-601. doi: 10.1097/00005072-200606000-00007.
- High-content imaging analysis for detecting the loss of drebrin clusters along dendrites in cultured hippocampal neurons Hanamura K, et al. J Pharmacol Toxicol Methods. (2019) 99:106607. doi: 10.1016/j.vascn.2019.106607.
- Assessment of NMDA receptor inhibition of phencyclidine analogues using a high-throughput drebrin immunocytochemical assay Mitsuoka T, et al. J Pharmacol Toxicol Methods. (2019) 99:106583. doi: 10.1016/j.vascn.2019
- Genetic disruption of the alternative splicing of drebrin gene impairs context-dependent fear learning in adulthood, Kojima N, et al. Neuroscience. (2010) 165(1):138-50. Doi: 10.1016/j.neuroscience.2009.10.016.
- Drebrin A regulates hippocampal LTP and hippocampus-dependent fear learning in adult mice, Kojima N, et al. Neuroscience. (2016) Jun 2;324:218-26. doi: 10.1016/j.neuroscience.2016.03.015.
- Effective expression of Drebrin in hippocampus improves cognitive function and alleviates lesions of Alzheimer’s disease in APP (swe)/PS1 (ΔE9) mice, Liu Y, et al. CNS Neurosci Ther. (2017) Jul;23(7):590-604. doi: 10.1111/cns.12706.